Organism: Nitratidesulfovibrio vulgaris (strain DP4) (Desulfovibrio vulgaris)

Sub-pathway: 4-methyl-5-(2-phosphoethyl)-thiazole from 5-(2-hydroxyethyl)-4-methylthiazole
Step 1 of 1: Hydroxyethylthiazole kinase, gene thiM (Dvul_0899), UniProt A1VBV4, EC 2.7.1.50
  5-(2-hydroxyethyl)-4-methylthiazole + ATP = 4-methyl-5-(2-phosphooxyethyl)-thiazole + ADP + H(+) [RHEA:24212]
  Cofactors: Mg(2+)
  Evidence for the pathway: by sequence model

Pathway: thiamine diphosphate biosynthesis (cofactor biosynthesis) in Nitratidesulfovibrio vulgaris (strain DP4) (Desulfovibrio vulgaris).
